# BSG+SLC16A1
Organism: Homo sapiens

Ligands in cell-cell communication lists:
1. NXNL1 (Nucleoredoxin-like protein 1): listed by CellPhoneDB v5; ligand-receptor; PMID 25957687